Organism: Chloroflexus aggregans DSM 9485
Source: RegPrecise 3
Regulator type: Transcription factor
Regulation mode: repressor
Size: 1 genes in 1 operons
Method: comparative genomics reconstruction; positions are relative to the first gene's start codon

Regulated operons:
Operon nrdJ2
  Sites: ATACCAGATTTGGTGC at -294 (score 4.8); GTGCTGGATATGGTAA at -282 (score 4.1); ACACTAGATGTAGTAC at -137 (score 5.1)
  nrdJ2 (Cagg_2767): Ribonucleotide reductase of class II (coenzyme B12-dependent) (EC 1.17.4.1)

Regulon: NrdR regulon
Biological process: Deoxyribonucleotide biosynthesis
Effector: Deoxyribonucleotides
Regulator family: NrdR
Regulator locus tag: Cagg_0279
Regulog: NrdR - Chloroflexia
